Phospholipid metabolism in Vibrio cholerae serotype O1 (strain M66-2)

Class: Lipid metabolism

Member: Phosphate acyltransferase, gene plsX (VCM66_1948), UniProt C3LNX5, EC 2.3.1.274
  a fatty acyl-[ACP] + phosphate = an acyl phosphate + holo-[ACP] [RHEA:42292]
  Location: Cytoplasm
  Function: Catalyzes the reversible formation of acyl-phosphate (acyl-PO(4)) from acyl-[acyl-carrier-protein] (acyl-ACP). This enzyme utilizes acyl-ACP as fatty acyl donor, but not acyl-CoA.
  Evidence for the pathway: by sequence model
Member: Glycerol-3-phosphate acyltransferase, gene plsY (VCM66_0481), UniProt C3LS13, EC 2.3.1.275
  an acyl phosphate + sn-glycerol 3-phosphate = a 1-acyl-sn-glycero-3-phosphate + phosphate [RHEA:34075]
  Location: Cell inner membrane; Multi-pass membrane protein
  Evidence for the pathway: by sequence model
